Increase, Cell injury/death leads to Hippocampal Physiology, Altered
Key event relationship 2875, AOP-Wiki
Upstream event: Increase, Cell injury/death
Downstream event: Hippocampal Physiology, Altered

Part of:
- Co-activation of IP3R and RyR leads to reduced IQ and increased socio-economic burden through non-cholinergic mechanisms (AOP 490)